EC 2.7.7.76: molybdenum cofactor cytidylyltransferase (BRENDA)
BRENDA pathways: molybdenum cofactor biosynthesis
MetaCyc pathways: cytidylyl molybdenum cofactor biosynthesis

Protein in Escherichia coli: K-12 [Neumann 2009, Neumann 2011]
Natural substrates and products in Escherichia coli: CTP + molybdenum cofactor -> diphosphate + cytidylyl molybdenum cofactor [Neumann 2009, Neumann 2011]
Metals and ions in Escherichia coli: Mg2+ (required) [Neumann 2009, Neumann 2011]; Mn2+ (required) [Neumann 2009]
KM in Escherichia coli: 0.0034 mM for CTP (1 mM MgCl2 pH 7.2, temperature not specified in the publication) [Neumann 2009]; 0.0046 mM for CTP (1 mM MnCl2 pH 7.2, temperature not specified in the publication) [Neumann 2009]
kcat in Escherichia coli: 0.003 s-1 for CTP (1 mM MnCl2 pH 7.2, temperature not specified in the publication) [Neumann 2009]; 0.0062 s-1 for CTP (1 mM MgCl2 pH 7.2, temperature not specified in the publication) [Neumann 2009]
Function in Escherichia coli: metabolism (molybdenum cofactor biosynthesis) [Neumann 2009, Neumann 2011]
Variants in Escherichia coli: L79P/T81A/S82G (increased Km for CTP, decreased kcat) [Neumann 2011]; T9L/A11G (increased Km for CTP, decreased kcat) [Neumann 2011]; T9L/A11G/L79P/T81A/S82G (increased Km for CTP, decreased kcat, low activity with GTP instead of CTP) [Neumann 2011]
Names used in Escherichia coli: MocA [Neumann 2009, Neumann 2011]; YgfJ [Neumann 2009, Neumann 2011]

References:
[Neumann 2009] Neumann, M.; Mittelst„dt, G.; Seduk, F.; Iobbi-Nivol, C.; Leimkuhler, S. MocA is a specific cytidylyltransferase involved in molybdopterin cytosine dinucleotide biosynthesis in Escherichia coli (2009), J. Biol. Chem., 284, 21891-21898.
[Neumann 2011] Neumann, M.; Seduk, F.; Iobbi-Nivol, C.; Leimkuhler, S. Molybdopterin dinucleotide biosynthesis in Escherichia coli: Identification of amino acid residues of molybdopterin dinucleotide transferases that determine specificity for binding of guanine or cytosine nucleotides (2011), J. Biol. Chem., 286, 1400-1408.